MNXR99930: Gal-GlcNAc-Gal globoside (cho) exchange

Reaction: Gal-GlcNAc-Gal globoside [side 1] = Gal-GlcNAc-Gal globoside [side 2]
Mass and charge balanced. Transport between compartments.
Compounds:
- Gal-GlcNAc-Gal globoside (MNXM163391; biggM:galacglcgalgbside_cho)

The same reaction in each source database:
- BiGG EX_galacglcgalgbside_cho_e (Gal-GlcNAc-Gal globoside (cho) exchange): Gal-GlcNAc-Gal globoside [model boundary] = Gal-GlcNAc-Gal globoside [extracellular]
- BiGG GALACGLCGALGBSIDEte_cho (Galacglcgalgbside hs transport): Gal-GlcNAc-Gal globoside [extracellular] = Gal-GlcNAc-Gal globoside [cytosol]
- BiGG GALACGLCGALGBSIDEtg_cho (Galacglcgalgbside hs intracellular transport): Gal-GlcNAc-Gal globoside [Golgi] = Gal-GlcNAc-Gal globoside [cytosol]
